# PCDHGA1
Type: protein
Organism: Homo sapiens
Identifier: Q9Y5H4
Protein name: Protocadherin gamma-A1

Curated causal relations that act on it:
- PCDHA10 (Protocadherin alpha-10) up-regulates the activity of PCDHGA1 by binding.
  Evidence (PMID 16697637; Homo sapiens, central nervous system): The clustered protocadherins comprise the largest subfamily of the cadherin superfamily and are predominantly expressed in the nervous system. Pcdh-alpha proteins interact with beta1-integrin to promote cell adhesion. They also form oligomers with Pcdh-gamma proteins at the same membrane sites.
- PCDHA2 (Protocadherin alpha-2) up-regulates the activity of PCDHGA1 by binding.
  Evidence (PMID 16697637; Homo sapiens, central nervous system): The clustered protocadherins comprise the largest subfamily of the cadherin superfamily and are predominantly expressed in the nervous system. Pcdh-alpha proteins interact with beta1-integrin to promote cell adhesion. They also form oligomers with Pcdh-gamma proteins at the same membrane sites.